Conidial pigment polyketide synthase alb1 (gene ALB1, UniProt Q4WZA8, HMDBP13697); also called Conidial pigment biosynthesis protein alb1, Naphthopyrone synthase

Organism: Aspergillus fumigatus Af293
EC: 2.3.1.-
Specific function: Non-reducing polyketide synthase; part of the gene cluster that mediates the biosynthesis of dihydroxynaphthalene (DHN)-melanin, a bluish-green pigment and a structural component of the conidial wall (PubMed:9620950, PubMed:10515939, PubMed:18539819, PubMed:19156203). The first step of the pathway is the production of the heptaketide naphtopyrone YWA1 by the polyketide synthase alb1 though condensation of acetyl-CoA with malonyl-CoA (PubMed:9620950, PubMed:11040426). The naphtopyrone YWA1 is then converted to the pentaketide 1,3,6,8-tetrahydroxynaphthalene (1,3,6,8-THN) by the heptaketide hydrolyase ayg1 though chain-length shortening (PubMed:10515939, PubMed:11350964). 1,3,6,8-THN is substrate of the hydroxynaphthalene reductase arp2 to yield scytalone (PubMed:10515939). The scytalone dehydratase arp1 then reduces scytalone to 1,3,8-THN (PubMed:10515939). 1,3,8-THN is also substrate of the hydroxynaphthalene reductase arp2 to yield vermelone (PubMed:10515939). Vermelone is further converted by the multicopper oxidase abr1 to 1,8-DHN (PubMed:10515939). Finally the laccase abr2 transforms 1,8-DHN to DHN-melanin (PubMed:10515939). DHN-melanin biosynthesis appears to be initiated in endosomes where early enzymes (abl1, ayg1, arp1 and arp2) localize, with exocytosis leading to melanin deposition on the cell surface where late enzymes (abr1 and abr2) localize (PubMed:26972005). DHN-melanin is an important structural component of the outer cell wall and is required for the presence of conidial surface hydrophobins (PubMed:19703288). DHN-melanin plays also a crucial role in fungal virulence, including a protective role against the host's immune defenses (PubMed:9620950, PubMed:9832321, PubMed:12464010,PubMed:16110796, PubMed:20145078, PubMed:21501368, PubMed:21747802, PubMed:21573171, PubMed:24818666, PubMed:24836942, PubMed:25810442, PubMed:26972005). DHN-melanin protects also conidia against amoeba predation (PubMed:25684622).
Domains: Acyl_transf_1 (PF00698), ketoacyl-synt (PF00109), Ketoacyl-synt_C (PF02801), PP-binding (PF00550), Thioesterase (PF00975), PS-DH (PF14765), SAT (PF16073)

Associated metabolites
Laccase

Pathways
melanin biosynthesis

Gene Ontology
Biological process: pigment biosynthetic process; spermidine biosynthetic process; melanin biosynthetic process; pathogenesis; secondary metabolic process; asexual spore wall assembly; fatty acid biosynthetic process; response to host; suppression by symbiont of microbe-associated molecular pattern-induced host innate immune response
Cellular component: endosome
Molecular function: adenosylmethionine decarboxylase activity; complement binding; phosphopantetheine binding; 3-oxoacyl-[acyl-carrier-protein] synthase activity

References
PMID 16372009, PMID 10515939, PMID 19703288, PMID 19156203, PMID 20145078, PMID 21747802, PMID 21573171, PMID 24818666, PMID 25684622, PMID 11350964, PMID 21501368, PMID 26972005, PMID 9620950, PMID 9832321, PMID 11040426, PMID 12464010, PMID 15321679, PMID 15812003, PMID 16110796, PMID 17630330, PMID 17343676, PMID 18539819, PMID 24836942, PMID 25810442, PMID 26701308